Compound: Glycyl-tRNA(Gly)
KEGG compound C02412

Properties:
Formula: C12H20NO11PR2(C5H8O6PR)n

Reactions:
ATP + Glycine + tRNA(Gly) <=> AMP + Diphosphate + Glycyl-tRNA(Gly) (R03654, EC 6.1.1.14)
Glycyl-tRNA(Gly) + Undecaprenyl-diphospho-N-acetylmuramoyl-(N-acetylglucosamine)-L-alanyl-D-isoglutaminyl-L-lysyl-D-alanyl-D-alanine <=> tRNA(Gly) + Undecaprenyl-diphospho-N-acetylmuramoyl-(N-acetylglucosamine)-L-alanyl-D-isoglutaminyl-L-lysyl-(glycyl)-D-alanyl-D-alanine (R08776, EC 2.3.2.16)
2 Glycyl-tRNA(Gly) + Undecaprenyl-diphospho-N-acetylmuramoyl-(N-acetylglucosamine)-L-alanyl-D-isoglutaminyl-L-lysyl-(glycyl)-D-alanyl-D-alanine <=> 2 tRNA(Gly) + Undecaprenyl-diphospho-N-acetylmuramoyl-(N-acetylglucosamine)-L-alanyl-D-isoglutaminyl-L-lysyl-(glycyl)3-D-alanyl-D-alanine (R08777, EC 2.3.2.17)
2 Glycyl-tRNA(Gly) + Undecaprenyl-diphospho-N-acetylmuramoyl-(N-acetylglucosamine)-L-alanyl-D-isoglutaminyl-L-lysyl-(glycyl)3-D-alanyl-D-alanine <=> 2 tRNA(Gly) + Undecaprenyl-diphospho-N-acetylmuramoyl-(N-acetylglucosamine)-L-alanyl-D-isoglutaminyl-L-lysyl-(glycyl)5-D-alanyl-D-alanine (R08778, EC 2.3.2.18)

Pathways:
Aminoacyl-tRNA biosynthesis (map00970)

Comment:
Generic compound in reaction hierarchy

Cross-references:
PubChem: 5445
